Lipoprotein biosynthesis (diacylglyceryl transfer) in Helicobacter pylori (strain ATCC 700392 / 26695) (Campylobacter pylori)

Class: Protein modification

Member: Phosphatidylglycerol--prolipoprotein diacylglyceryl transferase, gene lgt (HP_0955), UniProt O25609, EC 2.5.1.145
  L-cysteinyl-[prolipoprotein] + a 1,2-diacyl-sn-glycero-3-phospho-(1'-sn-glycerol) = an S-1,2-diacyl-sn-glyceryl-L-cysteinyl-[prolipoprotein] + sn-glycerol 1-phosphate + H(+) [RHEA:56712]
  Location: Cell inner membrane; Multi-pass membrane protein
  Evidence for the pathway: by sequence model
